Network: COPII vesicle formation
KEGG network element N01289, Homo sapiens
Type: Reference

[Definition]
SEC12 -> SAR1 == (SEC23+SEC24) == (SEC13+SEC31)

[Steps]
1. SEC12 (PREB) activates SAR1 (SAR1A, SAR1B).
2. SAR1 forms a complex with (SEC23+SEC24) ((SEC23A, SEC23B)+(SEC24A, SEC24B, SEC24C, SEC24D)).
3. (SEC23+SEC24) forms a complex with (SEC13+SEC31) (SEC13+(SEC31A, SEC31B)).

[Genes]
* PREB; prolactin regulatory element binding (GeneID 10113)
* SAR1A; secretion associated Ras related GTPase 1A (GeneID 56681)
* SAR1B; secretion associated Ras related GTPase 1B (GeneID 51128)
* SEC23A; Sec23 homolog A, COPII coat complex component (GeneID 10484)
* SEC23B; SEC23 homolog B, COPII coat complex component (GeneID 10483)
* SEC24A; SEC24 homolog A, COPII coat complex component (GeneID 10802)
* SEC24B; SEC24 homolog B, COPII coat complex component (GeneID 10427)
* SEC24C; SEC24 homolog C, COPII coat complex component (GeneID 9632)
* SEC24D; SEC24 homolog D, COPII coat complex component (GeneID 9871)
* SEC13; SEC13 homolog, nuclear pore and COPII coat complex component (GeneID 6396)
* SEC31A; SEC31 homolog A, COPII coat complex component (GeneID 22872)
* SEC31B; SEC31 homolog B, COPII coat complex component (GeneID 25956)

[Network maps]
* Pathogenic Escherichia coli (nt06180)

[Pathways]
* Protein processing in endoplasmic reticulum (hsa04141)

[References]
* Sato K and Nakano A. Mechanisms of COPII vesicle formation and protein sorting. FEBS Lett 581:2076-82 (2007) doi:10.1016/j.febslet.2007.01.091
* Jensen D and Schekman R. COPII-mediated vesicle formation at a glance. J Cell Sci 124:1-4 (2011) doi:10.1242/jcs.069773
* McCaughey J and Stephens DJ. COPII-dependent ER export in animal cells: adaptation and control for diverse cargo. Histochem Cell Biol 150:119-131 (2018) doi:10.1007/s00418-018-1689-2
